3-Prime-Ribonucleoside-Monophosphates (cpd22057) in ModelSEED biochemistry

formula C5H8O7PR, charge -2; SMILES *[C@@H]1O[C@H](CO)[C@@H](OP(=O)([O-])[O-])[C@H]1O

MetaCyc 3-Prime-Ribonucleoside-Monophosphates

Formed in:
- H2O + RNA-Holder <=> 3-Prime-Ribonucleoside-Monophosphates (rxn17800, EC 3.1.14.1)
- H2O <=> 3-Prime-Ribonucleoside-Monophosphates (rxn17802, EC 3.1.16.1)
- H2O + DNA-Holder <=> 3-Prime-Ribonucleoside-Monophosphates + 3-phosphooligonucleotides (rxn17821, EC 3.1.22.2)
- H2O + RNA-Holder <=> 3-Prime-Ribonucleoside-Monophosphates + 3-phosphooligonucleotides (rxn17839, EC 3.1.27.1)
- H2O + Polynucleotide-Holder <=> 3-Prime-Ribonucleoside-Monophosphates + 3-phosphooligonucleotides (rxn17858, EC 3.1.31.1)
- H2O + Cyclic-2-3-Ribonucleoside-Monophosphates <=> H+ + 3-Prime-Ribonucleoside-Monophosphates (rxn19336, EC 3.1.4.16)
Consumed in:
- H2O + 3-Prime-Ribonucleoside-Monophosphates <=> Phosphate + Ribonucleosides (rxn17761, EC 3.1.3.6)